Protein: GJA1 (gap junction protein alpha 1)
Species: Oryctolagus cuniculus
Database: PhosphoSitePlus regulatory sites
Protein type: Channel, misc.; Membrane protein, integral; Membrane protein, multi-pass; Motility/polarity/chemotaxis
UniProt: Q6TYA7

Modified sites with a known effect (1):
- S369 phosphorylation: RPSSRASsRASSRPR | function: intracellular localization | note: ischemia induces changes in the pattern of the Cx43 membrane distribution | PMID 18574580
